Caption: The metabolism of cholesterol, methyl-branched fatty acids and odd-chain length lipids will raise the intracellular levels of the C3 compounds propionate or propionyl-CoA, which Mtb finds highly toxic. The bacterium has developed three different strategies to detoxify propionyl-CoA. Isocitrate lyase (icl1) activity has been suborned to fulfill the function of methylcitrate lyase in the last step of the methyl citrate cycle to generate the TCA cycle intermediate succinate. The methylmalonyl pathway has also been mobilized to metabolize propionyl-CoA to produce succinyl-CoA via the VitB12-dependent activity of methylmalonyl-CoA mutase (mutAB). Finally, intermediates from the methylmalonyl pathway can be incorporated directly into the abundant, methyl-branched lipids of the bacterial cell wall, such as PDIM and SL-1.
Paper: The Sculpting of the Mycobacterium tuberculosis Genome by Host Cell-Derived Pressures. David G. Russell, et al. Microbiol Spectr. 2014;2(2):10.1128/microbiolspec.MGM2-0016-2013. PMC4288786, F6
Pathway figure: The Sculpting of the Mycobacterium tuberculosis Genome by Host Cell-Derived Pressures
